TRAF3IP1: innate immunity interactions
Curated in InnateDB. Organism: Homo sapiens.

APP interacts with TRAF3IP1 (physical association). protein array, PMID 21832049
IL13RA1 interacts with TRAF3IP1 (physical association). anti tag coimmunoprecipitation, embryonic kidney cell line, PMID 12935900